MNXR167216: reaction in the MetaNetX namespace

Reaction: AH2 (MNXM1105763) + (9Z)-octadecenoyl-CoA (MNXM1364155) + O2 (MNXM735438) = A (MNXM35) + (9Z,12Z)-octadecadienoyl-CoA (MNXM735506) + 2 H2O (WATER)
Not balanced or not checked.

The same reaction in each source database:
- Rhea 36863: (9Z)-octadecenoyl-CoA + AH2 + O2 = (9Z,12Z)-octadecadienoyl-CoA + A + 2 H2O
